An enzyme class
Reactions measured:
- NADP+ + Testosterone <-> H+ + NADPH + Androst-4-ene-3,17-dione

EC 1.1.1.64, testosterone 17beta-dehydrogenase (NADP+) (SABIO-RK enzyme)
Other names: 17beta-hydroxysteroid:NADP+ 17-oxidoreductase; 17-ketoreductase; NADP-dependent testosterone-17beta-oxidoreductase; testosterone 17beta-dehydrogenase (NADP)
Class: Oxidoreductases > Acting on the CH-OH group of donors > With NAD(+) or NADP(+) as acceptor